MNXR167344: reaction in the MetaNetX namespace

Reaction: a 1-O-(1Z-alkenyl)-sn-glycero-3-phosphocholine + (9Z)-octadecenoyl-CoA = 1-O-(1Z)-alkenyl-2-(9Z)-octadecenoyl-sn-glycero-3-phosphocholine + CoA
Not balanced or not checked.
Compounds:
- a 1-O-(1Z-alkenyl)-sn-glycero-3-phosphocholine (MNXM1107884; chebi:77287), C10H21NO6P*, charge 0, SMILES [*]/C=C\OC[C@@H](O)COP(=O)([O-])OCC[N+](C)(C)C
- (9Z)-octadecenoyl-CoA (MNXM1364155; chebi:57387), C39H64N7O17P3S, charge -4, SMILES CCCCCCCC/C=C\CCCCCCCC(=O)SCCNC(=O)CCNC(=O)[C@H](O)C(C)(C)COP(=O)([O-])OP(=O)([O-])OC[C@H]1O[C@@H](N2C=NC3=C2N=CN=C3N)[C@H](O)[C@@H]1OP(=O)([O-])[O-]
- 1-O-(1Z)-alkenyl-2-(9Z)-octadecenoyl-sn-glycero-3-phosphocholine (MNXM146814; chebi:77294), C28H53NO7P*, charge 0, SMILES [*]/C=C\OC[C@H](COP(=O)([O-])OCC[N+](C)(C)C)OC(=O)CCCCCCC/C=C\CCCCCCCC
- CoA (MNXM727276; chebi:57287), C21H32N7O16P3S, charge -4, SMILES CC(C)(COP(=O)([O-])OP(=O)([O-])OC[C@H]1O[C@@H](N2C=NC3=C2N=CN=C3N)[C@H](O)[C@@H]1OP(=O)([O-])[O-])[C@@H](O)C(=O)NCCC(=O)NCCS

The same reaction in each source database:
- Rhea 37627: a 1-O-(1Z-alkenyl)-sn-glycero-3-phosphocholine + (9Z)-octadecenoyl-CoA = 1-O-(1Z)-alkenyl-2-(9Z)-octadecenoyl-sn-glycero-3-phosphocholine + CoA
